Ortholog: cathepsin C
KEGG ortholog K01275
Symbol: CTSC
EC: 3.4.14.1

[Pathways]
* Lysosome (map04142)
* Apoptosis (map04210)

[Diseases]
* Papillon-Lefevre syndrome (H00274)
* Lysosomal cysteine protease deficiencies (H00425)
* Haim-Munk syndrome (H00696)
* Prepubertal periodontitis (H02050)

[Functional classification]
* KEGG Orthology (KO) > Brite Hierarchies > Protein families: metabolism > Peptidases and inhibitors
* KEGG Orthology (KO) > Brite Hierarchies > Protein families: genetic information processing > Chaperones and folding catalysts
* KEGG Orthology (KO) > Brite Hierarchies > Protein families: signaling and cellular processes > Exosome
* Enzymes > 3. Hydrolases > 3.4  Acting on peptide bonds (peptidases) > 3.4.14  Dipeptidyl-peptidases and tripeptidyl-peptidases > 3.4.14.1  dipeptidyl-peptidase I
* Peptidases and inhibitors > Cysteine peptidases > Family C1: papain family
* Chaperones and folding catalysts > Intramolecular chaperones > Papain family
* Exosome > Exosomal proteins > Exosomal proteins of other body fluids (saliva and urine)

[Genes in model organisms]
* Homo sapiens (human): CTSC
* Mus musculus (house mouse): Ctsc
* Rattus norvegicus (rat): Ctsc
* Danio rerio (zebrafish): ctsc

[References]
* McGuire MJ et al. Purification and characterization of dipeptidyl peptidase I from human spleen. Arch Biochem Biophys 295:280-8 (1992) PMID:1586157
* Ishidoh K et al. Molecular cloning of cDNA for rat cathepsin C. Cathepsin C, a cysteine proteinase with an extremely long propeptide. J Biol Chem 266:16312-7 (1991) PMID:1885565
